Organism: Homo sapiens
Source: iPTMnet

Substrates (phosphorylation sites) (2):
- ASF1A (anti-silencing function 1A histone chaperone): S192 (neXtProt); S192 (SIGNOR); S192 (UniProt); PMID 11470414, 20016786
- ASF1B (anti-silencing function 1B histone chaperone): S198 (neXtProt); S198 (SIGNOR); S198 (UniProt); PMID 20016786

Enzyme: TLK2 (tousled like kinase 2)
